Ortholog: ATP-dependent RNA helicase RhlE
KEGG ortholog K11927
Symbol: rhlE
EC: 5.6.2.7

## Pathways
RNA degradation (map03018)

## Functional classification
KEGG Orthology (KO) > Brite Hierarchies > Protein families: genetic information processing > Messenger RNA biogenesis
Enzymes > 5. Isomerases > 5.6  Isomerases altering macromolecular conformation > 5.6.2  Enzymes altering nucleic acid conformation > 5.6.2.7  DEAD-box RNA helicase
Messenger RNA biogenesis > Prokaryotic type > Bacterial mRNA degradation factors > RNA degradosome components > Helicases

## Genes in model organisms
Escherichia coli K-12 MG1655: rhlE
Pseudomonas aeruginosa PAO1: PA0428, PA3950

## Cross-references
COG: COG0513
GO: 0003724

## References
Bizebard T et al. Studies on three E. coli DEAD-box helicases point to an unwinding mechanism different from that of model DNA helicases. Biochemistry 43:7857-66 (2004) doi:10.1021/bi049852s
